# Karyopherin complex

Organism: Rattus norvegicus
Source: CORUM
Purification: affinity chromatography technologies;  coimmunoprecipitation
Reference: PMID 16574786

Subunits (3):
- Kpna1 (karyopherin subunit alpha 1): Importin subunit alpha-5
- Kpnb1 (karyopherin subunit beta 1): Importin subunit beta-1 
- Pth1r (parathyroid hormone 1 receptor): Parathyroid hormone/parathyroid hormone-related peptide receptor

Functions: nuclear transport
